ING2: pathway-derived functional interactions
Reactome functional interaction network. Organism: Homo sapiens.

- ING2 is acted on by [catalysis, shared input] SUMO1, UBE2I.
- ING2 is acted on by [expression control] EGR1.
- ING2 is functionally linked, without direction, to [same complex, shared input] EP300, TP53.